MNXR130748: reaction in the MetaNetX namespace

Reaction: AVQSKPPSKRDPPKMQ + TD = AVQSKPPSKRDPPKMQTD + H2O
Not balanced or not checked.
EC numbers: 3.4

The same reaction in each source database:
- SABIO-RK 11734: H2O + AVQSKPPSKRDPPKMQTD = TD + AVQSKPPSKRDPPKMQ
